Reaction: CMP + a ganglioside GT1b (d18:1(4E)) = a ganglioside GD1b (d18:1(4E)) + CMP-N-acetyl-beta-neuraminate
Not balanced or not checked.

The same reaction in each source database:
- KEGG: CMP-N-acetylneuraminate + GD1b <=> CMP + GT1b
- MetaCyc: CMP-N-acetyl-beta-neuraminate + a ganglioside GD1b => a ganglioside GT1b + CMP + H+
- Rhea: a ganglioside GD1b (d18:1(4E)) + CMP-N-acetyl-beta-neuraminate = a ganglioside GT1b (d18:1(4E)) + CMP + H(+)
- ModelSEED: CMP-N-acetylneuraminate + GD1b = CMP + H+ + GT1b

Names: R05116; beta-D-galactosyl-(1->3)-N-acetyl-beta-D-galactosaminide alpha-2,3-sialyltransferase
EC numbers: 2.4.3.2 (beta-D-galactosyl-(1->3)-N-acetyl-beta-D-galactosaminide alpha-2,3-sialyltransferase); 2.4.99.2 (Transferred entry: 2.4.3.2); 2.4.99.4 (Transferred entry: 2.4.3.4)
Source identifiers: KEGG R05116, MetaCyc RXN-18279, Rhea 47572, ModelSEED rxn03466
MetaNetX MNXR146473
